A compound

Reactions
  Artemisinic aldehyde + Oxygen + [Reduced NADPH---hemoprotein reductase] <=> this compound + [Oxidized NADPH---hemoprotein reductase] + H2O (R10025, EC 1.14.14.114, 1.14.13.158)
  Amorpha-4,11-diene + 3 Oxygen + 3 [Reduced NADPH---hemoprotein reductase] <=> this compound + 3 [Oxidized NADPH---hemoprotein reductase] + 4 H2O (R10026, EC 1.14.14.114, 1.14.13.158)

Name of this compound: Artemisinate
KEGG compound C20309
Also called: Artemisinic acid
